Text mining of the figure suggests these Homo sapiens genes: GDF15, IMPACT, GAB2

Caption: LncRNA-mediated epigenetic regulation. The LncRNAs NCAL1 and ELFN1-AS1 affect NK cell toxicity by regulating epigenetic modifications and the PI3K-AKT and GDF15/JNK signaling pathways
Paper: The role of long non-coding RNAs in NK cell biology and diseases. Dan Zhang, et al. Genes Dis. 2026 May;13(3). PMC12874429, F5
Pathway figure: LncRNA-mediated epigenetic regulation
